MNXR146430: reaction in the MetaNetX namespace

Reaction: NADH + Sirohydrochlorin 2 = Dihydrosirohydrochlorin + NAD(+)
Not balanced or not checked.
Compounds:
- NADH (MNXM10; chebi:57945), C21H27N7O14P2, charge -2, SMILES NC(=O)C1=CN([C@@H]2O[C@H](COP(=O)([O-])OP(=O)([O-])OC[C@H]3O[C@@H](N4C=NC5=C4N=CN=C5N)[C@H](O)[C@@H]3O)[C@@H](O)[C@H]2O)C=CC1
- Sirohydrochlorin 2 (MNXM7770; biggM:scl2)
- Dihydrosirohydrochlorin (MNXM1372005; biggM:dscl), C42H41N4O16, charge -7, SMILES CC1(CC(=O)[O-])C2=CC3=C(CC(=O)[O-])C(CCC(=O)[O-])=C(CC4=C(CCC(=O)[O-])C(CC(=O)[O-])=C(C=C5[NH+]=C(C=C(N2)C1CCC(=O)[O-])C(C)(CC(=O)[O-])C5CCC(=O)[O-])N4)N3
- NAD(+) (MNXM8; chebi:57540), C21H26N7O14P2, charge -1, SMILES NC(=O)C1=CC=C[N+]([C@@H]2O[C@H](COP(=O)([O-])OP(=O)([O-])OC[C@H]3O[C@@H](N4C=NC5=C4N=CN=C5N)[C@H](O)[C@@H]3O)[C@@H](O)[C@H]2O)=C1

The same reaction in each source database:
- BiGG SHCHD3: H+ + Nicotinamide adenine dinucleotide - reduced + Sirohydrochlorin 2 = Dihydrosirohydrochlorin + Nicotinamide adenine dinucleotide
